YNCA0006C (SGD:S000006719)
GO-CAM causal activity model. Organism: Saccharomyces cerevisiae S288C.

Annotated activities:
- YNCA0006C acts in regulation of translation in response to stress [direct assay: PMID 27609601]
- YNCA0006C acts in translational elongation [curator inference: PMID 9023104]
- YNCA0006C has ribosome binding [direct assay: PMID 27609601]
- YNCA0006C has translation repressor activity [direct assay: PMID 27609601]
- YNCA0006C has triplet codon-amino acid adaptor activity [match to sequence model: PMID 9023104]
Other statements:
- YNCA0006C (located in cytosol) [curator inference: PMID 9023104]